# EGF receptor
Organism: Homo sapiens
Source: UniProt family, subfamily

Members (4):
1. EGFR, ERBB2, ERBB3, ERBB4